# ATAD5 (ATPase family AAA domain containing 5)

Organism: Homo sapiens
Source: PhosphoSitePlus regulatory sites

Modified sites with a known effect (1):
- S653 phosphorylation: TVPFDSEsPIRMKFT | function: molecular association, regulation | protein binding: BRD4 (disrupted) | PMID 31875566

UniProt: Q96QE3
